# Protoemetine <=> Tubulosine
KEGG reaction R05894

## Equation
Protoemetine <=> Tubulosine

## Compounds
  Tubulosine (C09248, C29H37N3O3)
  Protoemetine (C11816, C19H27NO3)

## Substrate-product pairs
  Tubulosine / Protoemetine (RC01072)

## Pathways
  Isoquinoline alkaloid biosynthesis (map00950)

## Comment
  unclear reaction
